OptFlux repository model iAP358: genome-scale metabolic model of an organism that the file does not name

The model has 865 reactions, 534 metabolites and 0 genes. Metabolites by compartment: cytoplasm 436, extracellular 98.

Subsystems (reactions, genes):
- Exchange reactions: 193, 0
- Transport across membrane: 133, 0
- Pyrimidine metabolism: 50, 0
- Purine metabolism: 48, 0
- pyruvate metabolism: 26, 0
- Glycolysis-Gluconeogenesis: 24, 0
- Phenylalanine, tyrosine and tryptophan biosynthesis: 19, 0
- Pentose phosphate pathway: 16, 0
- Fatty acids metabolism: 16, 0
- Phospholipids: 16, 0
- Others: 15, 0
- Methionine metabolism: 15, 0
- Folate and one carbon pool: 14, 0
- Arginine metabolism: 13, 0
- Complex sugars metabolism: 12, 0
- Biomass synthesis: 12, 0
- Maximizing Biosynthetic Precursors: 12, 0
- Peptidoglycan biosynthesis: 11, 0
- Sterol biosynthesis: 11, 0
- Salvage Pathway: 11, 0
- Galactose metabolism: 10, 0
- Pantothenate and CoA biosynthesis: 10, 0
- Valine and isoleucine biosynthesis: 9, 0
- Histidine metabolism: 9, 0
- Pentose and glucuronate interconversions: 9, 0
- Tryptophan metabolism: 9, 0
- Phenylalanine metabolism: 9, 0
- TCA cycle: 8, 0
- Glutamate metabolism: 8, 0
- Aminosugars metabolism: 8, 0
- Menaquinone biosynthesis: 8, 0
- Tyrosine metabolism: 8, 0
- Riboflavin metabolism: 7, 0
- Serine and Glycine metabolism: 7, 0
- Nicotinate and nicotinamide metabolism: 7, 0
- Lysine biosynthesis: 7, 0
- Cysteine metabolism: 7, 0
- Aspartate metabolism: 6, 0
- Threonine metabolism: 5, 0
- Fructose and mannose metabolism: 4, 0
- Leucine biosynthesis: 4, 0
- Butanoate metabolism: 4, 0
- Proline metabolism: 4, 0
- Thiamine metabolism: 4, 0
- Nucleotide sugars metabolism: 4, 0
- Sulfate metabolism: 4, 0
- Lipoteichoic Acid: 3, 0
- Surface polysaccharides: 3, 0
- Valine, Leucine and Isoleucine degradation: 3, 0
- Glutathione metabolism: 2, 0
- Lactose Metabolism: 2, 0
- Citrate metabolism: 2, 0
- Alanine metabolism: 2, 0
- Others sugars: 2, 0

Biomass reaction BIOMass: 4.201 PROT + 19 ATP + 0.032 LIP + 0.064 POLYS + 0.119 PG + 0.329 RNA + 0.074 DNA + 0.015 LTA => 19 ADP + BIOMASS + 19 phosphate

Biomass reaction BIOMass: 4.201 PROT + 26 ATP + 0.032 LIP + 0.064 POLYS + 0.119 PG + 0.329 RNA + 0.074 DNA + 0.015 LTA => 26 ADP + BIOMASS + 26 phosphate